Ortholog: iturin family lipopeptide synthetase C
KEGG ortholog K15663
Symbol: ituC, mycC, bmyC

## Pathways
* Nonribosomal peptide structures (map01054)

## Functional classification
* KEGG Orthology (KO) > Brite Hierarchies > Protein families: metabolism > Polyketide biosynthesis proteins
* Polyketide biosynthesis proteins > Nonribosomal peptide synthetase (NRPS) > Linear NRPS > Iturin family lipopeptide synthetase

## References
* Tapi A et al. New approach for the detection of non-ribosomal peptide synthetase genes in Bacillus strains by polymerase chain reaction. Appl Microbiol Biotechnol 85:1521-31 (2010) doi:10.1007/s00253-009-2176-4
